Spro_3719 - Enterobacteriales
Enterobacteriales, RegPrecise 3

Regulator family: GntR/MocR
Regulator type: Transcription factor
Genomes: Salmonella typhimurium LT2 (1 genes); Erwinia carotovora subsp. atroseptica SCRI1043 (2 genes); Klebsiella pneumoniae subsp. pneumoniae MGH 78578 (1 genes); Citrobacter koseri ATCC BAA-895 (1 genes); Serratia proteamaculans 568 (1 genes); Enterobacter sp. 638 (1 genes)
Most common sites: ATATGGTCTGCT-(12)-ATATGGCTCTCT-(2)-TACAGACCATTA, TTATGGCCCAGT-(12)-TCTTGGAGCTTG-(3)-GATAGGCCAAGA, TTATGTCCCATT-(12)-TCTTGCACCTTT-(2)-TATGGGTCATGA, TTATGGTCTGCT-(12)-ATATGGCTATCT-(2)-TGCAGTCCATTA, TTATGGTCTGCT-(12)-ATATGGCTCTCT-(2)-AGCAGTCCATTA, TTATGGCCCGGT-(12)-TTATGGCCCTAT-(2)-TATAGTCCATAT

Regulated gene orthologs, most conserved first:
- PF02627 (Carboxymuconolactone decarboxylase): 6 of 6 genomes (STM2804, ECA2655, KPN_03003, CKO_04021, Spro_3720, Ent638_0498)
- PF00583 (GCN5-related N-acetyltransferase): 1 of 6 genomes (ECA3743)
